Reaction: salicylate 2-O-beta-D-glucoside = 2,5-dihydroxybenzoic acid 2-O-beta-D-glucoside
Not balanced or not checked.
Compounds:
- salicylate 2-O-beta-D-glucoside (MNXM12921; chebi:145670), C13H15O8, charge -1, SMILES O=C([O-])C1=C(O[C@@H]2O[C@H](CO)[C@@H](O)[C@H](O)[C@H]2O)C=CC=C1
- 2,5-dihydroxybenzoic acid 2-O-beta-D-glucoside (MNXM14142; chebi:136922), C13H16O9, charge 0, SMILES O=C(O)C1=C(O[C@@H]2O[C@H](CO)[C@@H](O)[C@H](O)[C@H]2O)C=CC(O)=C1

The same reaction in each source database:
- MetaCyc: salicylate 2-O-beta-D-glucoside => 2,5-dihydroxybenzoate 2-O-beta-D-glucoside
- ModelSEED: 2-O-beta-glucopyranosylsalicylic acid = 2,5-dihydroxybenzoate 2-O-beta-D-glucoside

Names: RXN-11704.c
EC numbers: 1.14.-.-
Source identifiers: MetaCyc RXN-11704, ModelSEED rxn22061
MetaNetX MNXR117103
